Arylamine N-acetyltransferase 2 (gene NAT2, UniProt A9X816, HMDBP11519, locus 8p22)

Organism: Homo sapiens
Type: enzyme
General function: Involved in acetyltransferase activity
Domains: Acetyltransf_2 (PF00797)

Reactions
Acetyl-CoA+an arylamine = Coenzyme A+an N-acetylarylamine (experimental data)
Paraxanthine = 5-Acetylamino-6-formylamino-3-methyluracil (experimental data; R07940)
reaction R08036 (experimental data)
reaction R08248 (experimental data)
reaction R08250 (experimental data)

Associated metabolites
3-Aminosalicylic acid

Gene Ontology
Function: catalytic activity; transferase activity; transferase activity, transferring acyl groups; transferase activity, transferring acyl groups other than amino-acyl groups; acyltransferase activity; acetyltransferase activity
Process: metabolic process

References
PMID 18304320